# Gonadotrophin-releasing hormone receptors
Class: G protein-coupled receptor

Members:
- GnRH1 receptor: GNRHR (gonadotropin releasing hormone receptor)
- GnRH2 receptor: GNRHR2 (gonadotropin releasing hormone receptor 2 (pseudogene))